icosanoyl-[(phenol)carboxyphthiodiolenone synthase] (cpd42810) in ModelSEED biochemistry

Formed in:
- ATP + Arachidic acid + holo-[(phenol)carboxyphthiodiolenone synthase] <=> PPi + AMP + icosanoyl-[(phenol)carboxyphthiodiolenone synthase] (rxn54620)
- (arachidoyl)adenylate + holo-[(phenol)carboxyphthiodiolenone synthase] <=> AMP + H+ + icosanoyl-[(phenol)carboxyphthiodiolenone synthase] (rxn54625)
Consumed in:
- 5 NADPH + 10 H+ + 3 Malonyl-CoA + 2 D-methylmalonyl-CoA + icosanoyl-[(phenol)carboxyphthiodiolenone synthase] <=> 2 H2O + 5 NADP + 5 CoA + 5 CO2 + C32-carboxyphthiodiolenone-[(phenol)carboxyphthiodiolenone synthase] (rxn54349)